Organism: Dehalococcoides mccartyi (strain ATCC BAA-2100 / JCM 16839 / KCTC 5957 / BAV1)

Sub-pathway: L-histidine from 5-phospho-alpha-D-ribose 1-diphosphate
Step 1 of 9: ATP phosphoribosyltransferase regulatory subunit, gene hisZ (DehaBAV1_0765), UniProt A5FR32
  Location: Cytoplasm
  Function: Required for the first step of histidine biosynthesis. May allow the feedback regulation of ATP phosphoribosyltransferase activity by histidine.
  Evidence for the pathway: by sequence model
Step 5 of 9: Imidazole glycerol phosphate synthase subunit HisF, gene hisF (DehaBAV1_0958), UniProt A5FQI9, EC 4.3.2.10
  5-[(5-phospho-1-deoxy-D-ribulos-1-ylimino)methylamino]-1-(5-phospho-beta-D-ribosyl)imidazole-4-carboxamide + L-glutamine = D-erythro-1-(imidazol-4-yl)glycerol 3-phosphate + 5-amino-1-(5-phospho-beta-D-ribosyl)imidazole-4-carboxamide + L-glutamate + H(+) [RHEA:24793]
  Location: Cytoplasm
  Evidence for the pathway: by sequence model
Step 6 of 9: Imidazoleglycerol-phosphate dehydratase, gene hisB (DehaBAV1_0761), UniProt A5FR28, EC 4.2.1.19
  D-erythro-1-(imidazol-4-yl)glycerol 3-phosphate = 3-(imidazol-4-yl)-2-oxopropyl phosphate + H2O [RHEA:11040]
  Location: Cytoplasm
  Evidence for the pathway: by sequence model
Step 7 of 9: Histidinol-phosphate aminotransferase, gene hisC (DehaBAV1_0762), UniProt A5FR29, EC 2.6.1.9
  L-histidinol phosphate + 2-oxoglutarate = 3-(imidazol-4-yl)-2-oxopropyl phosphate + L-glutamate [RHEA:23744]
  Cofactors: pyridoxal 5'-phosphate
  Evidence for the pathway: by sequence model

Pathway: L-histidine biosynthesis (amino-acid biosynthesis) in Dehalococcoides mccartyi (strain ATCC BAA-2100 / JCM 16839 / KCTC 5957 / BAV1).
